TLR4
Type: protein
Organism: Homo sapiens
Identifier: O00206
Protein name: Toll-like receptor 4

Curated causal relations that act on it:
1. PAMPs (stimulus) up-regulates the activity of TLR4 (indirect).
  Evidence (PMID 19946286; Homo sapiens, macrophage): The lipopolysaccharide (LPS) of Gram negative bacteria is a wellknown inducer of the innate immune response1. Toll-like receptor (TLR) 4 and myeloid differentiation factor 2 (MD-2) form a heterodimer that recognizes a common pattern in structurally diverse LPS molecules.
2. HMGB1 (High mobility group protein B1) up-regulates the activity of TLR4 by binding.
  Evidence (PMID 20547845; Homo sapiens): Here we show that Toll-like receptor 4 (TLR4), a pivotal receptor for activation of innate immunity and cytokine release, is required for HMGB1-dependent activation of macrophage TNF release.
3. S100A9 (Protein S100-A9) up-regulates the activity of TLR4 by binding.
  Evidence (PMID 28137827; Homo sapiens): RAGE and TLR4 are well-characterized S100A8 and S100A9 receptors and expressed in AML cells. S100A9 binds to TLR4 and induces signaling pathways,promoting leukemic cell differentiation and proliferation arrest. Binding of S100A9 to TLR4 stimulates the phosphorylation of JNK, ERK1/2, and p38 MAPK, which leads to the activation of c-Jun, CREB, and NF-kB.
4. TLR4 (Toll-like receptor 4) up-regulates the activity of TLR4 by binding.
  Evidence (PMID 22664090; Mus musculus): To initiate the innate immune response, Toll-like receptors (TLRs) associate with cytoplasmic adaptor proteins through TIR (Toll/interleukin-1 receptor) domain interactions. The four principal signaling adaptor proteins include MyD88, MAL, TRIF and TRAM, and the fifth protein SARM, involved in negative regulation of TLR pathways, is usually considered a part of the TIR domain-containing adaptor protein group
5. TLR4 (Toll-like receptor 4) up-regulates TLR4 by binding.
  Evidence (PMID 24352680; Homo sapiens): Upon activation, tlrs hetero- or homodimerize inducing the recruitment of adaptor proteins via the cytoplasmic tir domain
6. lipopolysaccharide (small molecule) up-regulates the activity of TLR4 by chemical activation.
  Evidence (PMID 9851930; Mus musculus): The mammalian Tlr4 protein has been adapted primarily to subserve the recognition of LPS and presumably transduces the LPS signal across the plasma membrane.
7. SRC (Proto-oncogene tyrosine-protein kinase Src) up-regulates the activity of TLR4 by phosphorylation.
  Evidence (PMID 21712022; Homo sapiens): Src dependent phosphorylation of TLR4 is significantly increased in Cftr-KO cholangiocytes. TLR4 can be activated through the phosphorylation of its TIR domains by Src, a non receptor tyrosine kinase 28.
8. FCGR2B (Low affinity immunoglobulin gamma Fc region receptor II-b) down-regulates the activity of TLR4 (indirect).
  Evidence (PMID 24445665; Homo sapiens): Triggering of FcgammaRIIB also subverted the normal activation of DCs by the TLR4 agonist lipopolysaccharide. In addition, triggering of FcgammaRIIB by immune complexes might affect the differentiation of moDCs. When moDCs develop from monocytes invitro in the presence of immune complexes, their differentiation is hampered and they no longer produce IL-12 in response to TLR4 agonists.
9. S100A8 (Protein S100-A8) down-regulates the activity of TLR4 by binding.
  Evidence (PMID 28137827; Homo sapiens): Interestingly, in the present study, we report that extracellular S100A9 induces terminal differentiation of myeloid leukemia cells in human and murine AMLs after TLR4 activation, which is highly expressed by primary myelomonocytic and monocytic leukemia cells. In contrast, anti-S100A8 induced the differentiation of AML cells, suggesting that the differentiation-promoting effect of S100A9 is inhibited by S100A8. ) S100A8 could bind to TLR4 and activate different signaling pathways, leading to the inhibition of cellular differentiation induced by S100A9.
10. RNF216 (E3 ubiquitin-protein ligase RNF216) destabilizes TLR4 by ubiquitination.
  Evidence (PMID 15107846; Homo sapiens): Here we describe how a RING finger protein, Triad3A, acts as an E3 ubiquitin-protein ligase and enhances ubiquitination and proteolytic degradation of some TLRs. Triad3A overexpression promoted substantial degradation of TLR4 and TLR9 with a concomitant decrease in signaling, but did not affect TLR2 expression or signaling.